MNXR183126: reaction in the MetaNetX namespace

Reaction: UDP + (LAra)1(*)2 = UDP-beta-L-arabinopyranose
Not balanced or not checked.
Compounds:
- UDP (MNXM1102128; chebi:58223), C9H11N2O12P2, charge -3, SMILES O=C1C=CN([C@@H]2O[C@H](COP(=O)([O-])OP(=O)([O-])[O-])[C@@H](O)[C@H]2O)C(=O)N1
- (LAra)1(*)2 (MNXM174095; seedM:cpd21690)
- UDP-beta-L-arabinopyranose (MNXM1108369; chebi:61457), C14H20N2O16P2, charge -2, SMILES O=C1C=CN([C@@H]2O[C@H](COP(=O)([O-])OP(=O)([O-])O[C@H]3OC[C@H](O)[C@H](O)[C@H]3O)[C@@H](O)[C@H]2O)C(=O)N1

The same reaction in each source database:
- ModelSEED rxn39662: UDP-L-arabinose = UDP + (LAra)1(*)2
